MNXR199051: reaction in the MetaNetX namespace

Reaction: H(+) + scopoletin + O2 + NADPH = fraxetin + NADP(+) + H2O
Mass and charge balanced.
EC numbers: 1.14.14.-

The same reaction in each source database:
- KEGG R12878: Scopoletin + NADPH + Oxygen + H+ <=> Fraxetin + NADP+ + H2O
